# Cyp39a1, cytochrome P450, family 39, subfamily a, polypeptide 1 (Mus musculus)

Lipid-related gene in the LIPID MAPS Proteome Database (LMP002294). Gene ID 56050. UniProt Q544S6.

Synonyms: mCYP39A1
Map Location: 17 B3 17
Cofactor: Note=Heme group. {ECO:0000256 PIRNR:PIRNR000047, ECO:0000256 PIRSR:PIRSR000047-1};
Similarity: Belongs to the cytochrome P450 family.
Subcellular Location: Endoplasmic reticulum membrane .
GO function: heme binding (IEA); iron ion binding (IEA); oxysterol 7-alpha-hydroxylase activity (IEA); steroid 7-alpha-hydroxylase activity (IDA)
GO process: bile acid biosynthetic process (IEA); cholesterol catabolic process (IDA)
GO component: endoplasmic reticulum membrane (IEA)
Domains: Cytochrome P450; Cytochrome P450, E-class, group IV; Cytochrome P450, cholesterol 7-alpha-monooxygenase-type